EC 3.1.26.n2: argonaute-2

Reaction catalysed:
- Endonucleolytic cleavage to 5'-phosphomonoester
Other names: argonaute RISC catalytic component 2; eukaryotic translation initiation factor 2C 2
Comments:
- The enzyme, isolated from animals, is required for RNA-mediated gene silencing (RNAi).
Class: Hydrolases (EC 3.-.-.-) > Acting on ester bonds (EC 3.1.-.-) > Endoribonucleases producing 5'-phosphomonoesters (EC 3.1.26.-)
Cofactors recorded on its proteins: Mg(2+) (6), Mn(2+) (6)

Swiss-Prot proteins (12 in 9 organisms):
- Bos taurus (Bovine): AGO2 (Q6QME8), AGO3 (Q6T5B7)
- Danio rerio (Zebrafish) (Brachydanio rerio): ago3 (A3KPK0)
- Gallus gallus (Chicken): AGO3 (Q5ZLG4)
- Homo sapiens (Human): AGO2 (Q9UKV8), AGO3 (Q9H9G7)
- Mus musculus (Mouse): Ago2 (Q8CJG0), Ago3 (Q8CJF9)
- Oryctolagus cuniculus (Rabbit): AGO2 (O77503)
- Rattus norvegicus (Rat): Ago2 (Q9QZ81)
- Xenopus laevis (African clawed frog): ago2 (Q6DCX2)
- Xenopus tropicalis (Western clawed frog) (Silurana tropicalis): ago2 (Q6DJB9)
